The Resistance-Nodulation-Cell Division (RND) Superfamily (TC 2.A.6)

Transporter Classification Database family. Class 2: Electrochemical Potential-driven Transporters; subclass 2.A: Porters (uniporters, symporters, antiporters). Superfamily: Resistance-Nodulation-Cell Division (RND) Superfamily.

Characterized members of the RND superfamily all probably catalyze substrate efflux via an H+ antiport mechanism. These proteins are found ubiquitously in bacteria, archaea and eukaryotes. They fall into eight recognized phylogenetic families, three primary phylogenetic families that are restricted largely to Gram-negative bacteria (families 1-3, see below), the SecDF family (family 4) that is represented in both Gram-negative and Gram-positive bacteria as well as archaea, the HAE2 family (family 5) that is restricted to Gram-positive bacteria, one very diverse eukaryotic family (family 6), one archaeal plus spirochete family (family 7) (Tseng et al., 1999), and a recently identified family that includes a probable pigment exporter in Gram-negative bacteria (TC #2.A.6.8.1; Goel et al., 2002). Clustering pattern in the Gram-negative bacterial families of the RND superfamily correlates with substrate specificity with family 1 catalyzing export of heavy metals, family 2 catalyzing export of multiple drugs, cluster 3 probably catalyzing export of lipooligosaccharides concerned with plant nodulation for the purpose of symbiotic nitrogen fixation and cluster 8 catalyzing pigment export. Within family 2, MdtABC, consisting of an MFP (TC #8.A.1) and two RND family proteins (MdtB [TC #2.A.6.2.12] and MdtC [TC #2.A.6.2.14]) may form a complex exhibiting broader specificity than either MdtAB or MdtAC (Baranova and Nikaido, 2002; Nagakubo et al., 2002). The ActII3 protein, one of the two partially characterized member of family 5, has been implicated in drug resistance. The MmpL7 protein, also of this family, catalyzes export of an outer membrane lipid, phthiocerol dimycocerosate (PDIM) in M. tuberculosis. The SecDF proteins (family 4) function as nonessential constituents of the IISP protein secretory system (TC #3.A.5). They seem to allow coupling of substrate protein translocation to the proton motive force by facilitating deinsertion of the SecA component of the IISP system, thus rendering this system partially ATP-independent.

Some or all of the eukaryotic proteins (family 6) may function in cholesterol/lipid/steroid hormone transport, reception, regulation or catalysis. One such protein complex includes the RND family disease protein, Niemann-Pick C1, which may function in the export of cholesterol and lipids from lysosomes in conjunction with a soluble lysosomal protein with cholesterol binding properties, NPC2 (TC #2.A.6.6.1; Sleat et al., 2004). The disorder is typified by inhibited egress of cholesterol and glycosphingolipids from endosomal and lysosomal compartments. In the majority of NPC patients, mutations in the NPC1 gene can be identified, but about 5% of patients show mutations in the NPC2 gene. Many different mutations can cause NPC disease, and multiple variants not associated with the disease are known in both genes. There is an NPC disease gene variation database (NPC-db; http://npc.fzk.de). Non-transporter homologues possess the sterol recognition domain and do not exhibit the typical RND family internal duplication (see below). The functions of the archaeal and spirochete proteins of family 7 have not been investigated.

Most of the RND superfamily transport systems consist of large polypeptide chains (700-1300 amino acyl residues long). These proteins possess a single transmembrane spanner (TMS) at their N-termini followed by a large extracytoplasmic domain, then six additional TMSs, a second large extracytoplasmic domain, and five final C-terminal TMSs. In the case of one system (NolGHI) the system may consist of three distinct polypeptide chains, and most of the SecDF homologues consist of two polypeptide chains. Most others probably consist of a single polypeptide chain. The first halves of RND family proteins are homologous to the second halves, and the proteins therefore probably arose as a result of an intragenic tandem duplication event that occurred in the primordial system prior to divergence of the family members. One protein homologue from Methanococcus jannaschii is of half size and has no internal duplication. It can be postulated to function as a homo- or heterodimer in the membrane. The same is true of the eukaryotic RND family homologues that do not appear to function in transport. Some of the eukaryotic proteins have hydrophilic C-terminal domains.

Crystal structures of the RND drug exporter of E. coli, AcrB (TC #2.A.6.2.2), have been solved at 3.5 Å and 2.8 Å resolution (Murakami et al., 2002, 2006). Three AcrB protomers are organized as a homotrimer in the shape of a jellyfish. Each protomer consists of a 50 Å thick transmembrane domain and a 70 Å headpiece, protruding from the external membrane surface. The top of the headpiece opens like a funnel, and this may be a site of interaction with the MFP, AcrA (TC #8.A.1.6.1) and the OMF, TolC (TC #1.B.17.1.1). A pore formed by the three α-helices connects the funnel with a central cavity at the bottom of the headpiece. The 12 TMSs in the membrane domain are visible. Substrates are presumably successively transported through the channels of AcrB and TolC (Murakami et al., 2002). An MFP such as MexF of P. aeruginosa facilitates proper assembly of the RND permease as well as stabilization of the OMF such as OprN (Maseda et al., 2002).

The large external cavity is of 5000 cubic angstroms. Several different hydrophobic and amphipathic ligands can bind in different positions within the cavity simultaneously. Binding involves hydrophobic forces, aromatic (π) stacking and van der Waals interactions (Yu et al., 2003). Crystallographic studies of the asymmetric trimer of AcrB suggest that each protomer in the trimeric assembly goes through a cycle of conformational changes during drug export. The external large cleft in the periplasmic domain of AcrB appears to be closed in the crystal structure of one of the three protomers. Conformational changes, including the closure of the external cleft in the periplasmic domain, are apparently required for drug transport by AcrB (Takatsuka and Nikaido, 2007; Takatsuka et al., 2010).

Murakami et al. (2006) have described crystal structures of AcrB with and without substrates. The AcrB-drug complex consists of three protomers, each of which has a different conformation corresponding to one of the three functional states of the transport cycle. Bound substrate was found in the periplasmic domain of one of the three protomers. The voluminous binding pocket is aromatic and allows multi-site binding. The structures indicate that drugs are exported by a three-step functionally rotating mechanism in which substrates undergo ordered binding change. A crystal structure at 2.9 Å resolution of trimeric AcrB was reported by Seeger et al. (2006) and shows asymmetry of the monomers. This structure reveals three different monomer conformations representing consecutive states in a transport cycle. The structural data imply an alternating access mechanism and a novel peristaltic mode of drug transport by this type of transporter.

The RND members of families 1-3 function in conjunction with a 'membrane fusion protein' (MFP; TC #8.A.1) and an 'outer membrane factor' (OMF; TC #1.B.17) to effect efflux across both membranes of the Gram-negative bacterial cell envelope in a single energy-coupled step. They may also pump hydrophobic substances from the cytoplasmic membrane, and toxic hydrophilic substances (i.e., heavy metals) from the periplasm to the external medium. The large periplasmic domains of RND pumps are involved in substrate recognition and form a cavity that can accommodate multiple drugs simultaneously (Mao et al., 2002). The precise biochemical functions of most RND family members (families 4-7) are not known.

Symmons et al., 2009 showed that the adaptor termini assemble a beta-roll structure forming the final domain adjacent to the inner membrane. The completed structure enabled in vivo cross-linking to map intermolecular contacts between the adaptor AcrA and the transporter AcrB, defining a periplasmic interface between several transporter subdomains and the contiguous beta-roll, beta-barrel, and lipoyl domains of the adaptor. The flexible linear topology of the adaptor allowed a multidomain docking approach to model the transporter-adaptor complex, revealing that the adaptor docks to a transporter region of comparative stability distinct from those key to the proposed rotatory pump mechanism, putative drug-binding pockets, and the binding site of inhibitory DARPins. AcrA(3)-AcrB(3)-TolC(3) is a 610 KDa, 270-A-long efflux pump crossing the entire bacterial cell envelope (Symmons et al., 2009).

RND transporters such as AcrD of E. coli can capture drugs such as aminoglycosides, from the periplasm and maybe from the cytoplasm (Aires and Nikaido, 2005). The latter process has been referred to as periplasmic vacuuming where, in this case, AcrD is the periplasmic vacuum cleaner (Lomovskaya and Totrov, 2005). This allows Gram-negative bacteria to protect themselves against cell wall biosynthetic inhibitors (drugs) that act in the periplasm. It also explains why HAE1 family members are largely restricted to Gram-negative bacteria. They are rarely found in Gram-positive bacteria or archaea.

A novel member of the RND superfamily, very distantly related to other established members of the superfamily, was shown to be a pigment (xanthomonadin) exporter in Xanthomonas oryzae (Goel et al., 2002). This protein (TC #2.A.6.8.1) has close homologues in various species of Xanthomonas as well as Xylella, Ralstonia and E. coli (AAG58596). These proteins comprise the eighth recognized family in the RND superfamily.

The generalized transport reaction catalyzed by functionally characterized RND proteins is:

Substrates (in) + nH+ (out) → Substrates (out) + nH+ (in).

Substrates: (a) heavy metals, (e.g., Co2+, Zn2+, Cd2+, Ni2+, Cu+ and Ag+; family 1); (b) multiple drugs (e.g., tetracycline, chloramphenicol, fluoroquinolones, β-lactams, etc.; family 2); (c) lipooligosaccharides (nodulation factors; family 3); lipids and possibly antibiotic drugs (e.g., actinorhodin; family 5), and possibly sterols in eukaryotes (family 6).